Ccl8
Organism: Mus musculus
Protein name: C-C motif chemokine 8

Receptors in cell-cell communication lists:
1. Ccr1 (C-C chemokine receptor type 1): listed by Baccin 2020, Cain 2020, CellChatDB v2, CellTalkDB, ConnectomeDB2025, NicheNet v1, Yuzwa 2016; CCL signalling; secreted signaling; KEGG: mmu04060; inferred from the human pair; Chemokine; secreted ligand; curators' verdict: correct; PMID 9115216, 28362325
2. Ccr2 (C-C chemokine receptor type 2): listed by Baccin 2020, Cain 2020, CellChatDB v2, CellTalkDB, ConnectomeDB2025, NicheNet v1, Yuzwa 2016; CCL signalling; secreted signaling; KEGG: mmu04060; inferred from the human pair; Chemokine; secreted ligand; curators' verdict: correct; PMID 9115216, 12149192, 12554737, 28362325
3. Ccr5 (C-C chemokine receptor type 5): listed by Baccin 2020, Cain 2020, CellChatDB v2, CellTalkDB, ConnectomeDB2025, NicheNet v1, Yuzwa 2016; CCL signalling; secreted signaling; KEGG: mmu04060; inferred from the human pair; Chemokine; secreted ligand; curators' verdict: correct; PMID 9790730, 10477718, 9468473, 29037608
4. Ackr1 (Atypical chemokine receptor 1): listed by Cain 2020, CellChatDB v2, ConnectomeDB2025, NicheNet v1, Yuzwa 2016; CCL signalling; secreted signaling; inferred from the human pair; predicted; PMID 26740381, 15358176
5. Ackr4 (Atypical chemokine receptor 4): listed by Cain 2020, CellChatDB v2, ConnectomeDB2025, NicheNet v1, Yuzwa 2016; CCL signalling; secreted signaling; KEGG: mmu04060; inferred from the human pair; predicted; PMID 10734104
6. Ccr3 (Probable C-C chemokine receptor type 3): listed by Cain 2020, CellTalkDB, ConnectomeDB2025, NicheNet v1, Yuzwa 2016; inferred from the human pair; PMID 29281969, 9005985
7. Ackr2 (Atypical chemokine receptor 2): listed by Cain 2020, ConnectomeDB2025, NicheNet v1; inferred from the human pair; PMID 9405404
8. Ccr8 (C-C chemokine receptor type 8): listed by CellTalkDB, ConnectomeDB2025, NicheNet v1; PMID 21217759
9. Ccr1l1 (C-C chemokine receptor 1-like protein 1): listed by CellChatDB v2; CCL signalling; secreted signaling; KEGG: mmu04060